Reaction: (2E,6E)-farnesyl-diphosphate diphosphate-lyase (cyclizing, 7-epi-ent-eudesmane-5,11-diol-forming)
KEGG reaction R12259

[Equation]
trans,trans-Farnesyl diphosphate + 2 H2O <=> 7-epi-ent-Eudesmane-5,11-diol + Diphosphate

[Compounds]
H2O (C00001, H2O)
Diphosphate (C00013, H4P2O7)
trans,trans-Farnesyl diphosphate (C00448, C15H28O7P2)
7-epi-ent-Eudesmane-5,11-diol (C22043)

[Enzymes]
eudesmane-5,11-diol synthase (EC 4.2.3.197)

[Orthologs]
eudesmane-5,11-diol synthase (EDS, K23754)

[Cross-references]
RHEA: 58167
